RTG3 regulon
Candida auris B8441, YEASTRACT+

Systematic name: B9J08_000250
Targets: 1 genes: 0 with DNA binding evidence, 1 with expression evidence, 0 with both
Sign: positive means that the factor raises the gene's expression

RNA-sequencing - evolved strain with GOF SNPs in TF vs. WT TF in the same evolved strain (WT TF restored) (indirect evidence; PMID 40468551). Strain B11220. Condition: Grown in YPD at 30°C to OD600 of 0.1. Genes positively regulated (1):
AOX2
